MNXR185693: apolipoprotein N-acyltransferase

Reaction: L-1-PHOSPHATIDYL-ETHANOLAMINE (MNXM1108119) + Diacylglycerol-Prolipoproteins (MNXM731653) = 2-ACYL-GPE (MNXM478410) + a-mature-triacylated-lipoprotein (MNXM744330)
Not balanced or not checked.
EC numbers: 2.3.1.269 (apolipoprotein N-acyltransferase)

The same reaction in each source database:
- ModelSEED rxn44381: Diacylglycerol-Prolipoproteins + L-1-PHOSPHATIDYL-ETHANOLAMINE = H+ + 2-ACYL-GPE + a-mature-triacylated-lipoprotein
